teichoic acid poly(glycerol phosphate) polymerase
EC 2.7.8.12
Class: Transferases > Transferring phosphorus-containing groups > Transferases for other substituted phosphate groups
Systematic name: CDP-glycerol:4-O-[(2R)-glycerophospho]-N-acetyl-beta-D-mannosaminyl-(1->4)-N-acetyl-alpha-D-glucosaminyl-diphospho-ditrans,octacis-undecaprenol glycerophosphotransferase
Also called: teichoic-acid synthase; cytidine diphosphoglycerol glycerophosphotransferase; poly(glycerol phosphate) polymerase; teichoic acid glycerol transferase; glycerophosphate synthetase; CGPTase; CDP-glycerol glycerophosphotransferase (ambiguous); Tag polymerase; CDP-glycerol:poly(glycerophosphate) glycerophosphotransferase; tagF (gene name); tarF (gene name) (ambiguous)

## Reaction
* n CDP-glycerol + 4-O-[(2R)-glycerophospho]-N-acetyl-beta-D-mannosaminyl-(1->4)-N-acetyl-alpha-D-glucosaminyl-diphospho-ditrans,octacis-undecaprenol = n CMP + 4-O-{poly[(2R)-glycerophospho]-(2R)-glycerophospho}-N-acetyl-beta-D-mannosaminyl-(1->4)-N-acetyl-alpha-D-glucosaminyl-diphospho-ditrans,octacis-undecaprenol

## Reactions in KEGG
* n CDP-glycerol + 4-O-[(2R)-1-Glycerophospho]-N-acetyl-beta-D-mannosaminyl-(1->4)-N-acetyl-alpha-D-glucosaminyl-diphospho-ditrans,octacis-undecaprenol <=> n CMP + 4-O-{Poly[(2R)-glycerophospho]-(2R)-glycerophospho}-N-acetyl-beta-D-mannosaminyl-(1->4)-N-acetyl-alpha-D-glucosaminyl-diphospho-ditrans,octacis-undecaprenol (R12806)
* n CDP-glycerol + 4-O-[(2R)-1-Glycerophospho]-N-acetyl-beta-D-mannosaminyl-(1->4)-N-acetyl-alpha-D-glucosaminyl-diphospho-ditrans,octacis-undecaprenol <=> n CMP + PolyGroP-WTA (R12861)

## Substrates
* CDP-glycerol; 4-O-[(2R)-glycerophospho]-N-acetyl-beta-D-mannosaminyl-(1->4)-N-acetyl-alpha-D-glucosaminyl-diphospho-ditrans,octacis-undecaprenol

## Products
* CMP; 4-O-{poly[(2R)-glycerophospho]-(2R)-glycerophospho}-N-acetyl-beta-D-mannosaminyl-(1->4)-N-acetyl-alpha-D-glucosaminyl-diphospho-ditrans,octacis-undecaprenol

## Pathways
* Teichoic acid biosynthesis (map00552)

## Comment
* Involved in the biosynthesis of poly glycerol phosphate teichoic acids in bacterial cell walls. This enzyme adds 30--50 glycerol units to the linker molecule, but only after it has been primed with the first glycerol unit by EC 2.7.8.44, teichoic acid poly(glycerol phosphate) primase. cf. EC 2.7.8.45, teichoic acid glycerol-phosphate transferase.

## Orthologs
* CDP-glycerol glycerophosphotransferase (tagF, K09809)

## History
* EC 2.7.8.12 created 1972, modified 1982, modified 2017

## References
* BURGER MM and GLASER L. THE SYNTHESIS OF TEICHOIC ACIDS. I. POLYGLYCEROPHOSPHATE. J Biol Chem 239:3168-77 (1964) PMID:14245357
* Schertzer JW and Brown ED. Purified, recombinant TagF protein from Bacillus subtilis 168 catalyzes the polymerization of glycerol phosphate onto a membrane acceptor in vitro. J Biol Chem 278:18002-7 (2003) PMID:12637499
* Schertzer JW et al. Two conserved histidine residues are critical to the function of the TagF-like family of enzymes. J Biol Chem 280:36683-90 (2005) PMID:16141206
* Pereira MP et al. The wall teichoic acid polymerase TagF efficiently synthesizes poly(glycerol phosphate) on the TagB product lipid III. Chembiochem 9:1385-90 (2008) PMID:18465758
* Sewell EW et al. The wall teichoic acid polymerase TagF is non-processive in vitro and amenable to study using steady state kinetic analysis. J Biol Chem 284:21132-8 (2009) PMID:19520862
* Lovering AL et al. Structure of the bacterial teichoic acid polymerase TagF provides insights into membrane association and catalysis. Nat Struct Mol Biol 17:582-9 (2010) PMID:20400947
* Brown S et al. Staphylococcus aureus and Bacillus subtilis W23 make polyribitol wall teichoic acids using different enzymatic pathways. Chem Biol 17:1101-10 (2010) PMID:21035733
